MNXR165598: 3-methyl-2-oxobutanoate dehydrogenase (2-methylpropanoyl-transferring)

Reaction: N(6)-[(R)-lipoyl]-L-lysyl-[protein] + 3-methyl-2-oxobutanoate = N(6)-[(R)-S(8)-2-methylpropanoyldihydrolipoyl]-L-lysyl-[protein] + CO2
Not balanced or not checked.
EC numbers: 1.2.4.4 (3-methyl-2-oxobutanoate dehydrogenase (2-methylpropanoyl-transferring))

The same reaction in each source database:
- Rhea 13457: N(6)-[(R)-lipoyl]-L-lysyl-[protein] + 3-methyl-2-oxobutanoate + H(+) = N(6)-[(R)-S(8)-2-methylpropanoyldihydrolipoyl]-L-lysyl-[protein] + CO2
